microRNA: dre-miR-133b-3p
Species: Danio rerio
Database: miRTarBase
Content: experimentally tested microRNA to target interactions; genes are those of the organism named

Repressed targets with strong evidence (7):
- ap2m1b (adaptor related protein complex 2 subunit mu 1b): Luciferase reporter assay; PMID 19240126
- dpm1 (dolichyl-phosphate mannosyltransferase subunit 1, catalytic): Luciferase reporter assay; PMID 19240126
- pfn2a (profilin 2a): Luciferase reporter assay; PMID 19240126
- smarcd1 (SWI/SNF related BAF chromatin remodeling complex subunit D1): Luciferase reporter assay; PMID 19240126
- snx5 (sorting nexin 5): Luciferase reporter assay; PMID 19240126
- tpm3 (tropomyosin 3): Luciferase reporter assay; PMID 19240126
- ttk (ttk protein kinase): Luciferase reporter assay, Western blot; PMID 20056941
